Methamidophos degradation pathway (EAWAG Biocatalysis/Biodegradation Database)

Methamidophos (O,S-dimethyl phosphoramidothioate) is a widely used organophosphorus insecticide. Because of its persistence and toxicity, its use has been prohibited or restricted in several countries. Thus its biodegradation is of interest (Wang et al., 2010).
Hyphomicrobium sp. MAP-1 can utilize methamidophos as its sole carbon, nitrogen, and phosphorous source for growth. The first step in the pathway is cleavage of the P-N bond to form O,S-dimethyl hydrogen thiophosphate. This is hydrolyzed at either the P-O bond to form S-methyl dihydrogen thiophosphate, or the P-S bond to form methyl dihydrogen phosphate. It is proposed that these last two compounds are further hydrolyzed to phosphate (Wang et al., 2010).

Reactions in order from the starting compound:
1. methamidophos phosphoamide hydrolase (EC 3.9.1.-): Methamidophos (COP(N)(=O)SC) + H2O => O,S-Dimethyl hydrogen phosphorothioate (COP([O-])(=O)SC) + NH3; rule bt0440: Phosphoramidate derivative to Phosphate + Amine; reference: Wang L, Wen Y, Guo X, Wang G, Li S, Jiang J. Biodegradation (2010) 21(4): 513-23.
2. O,S-dimethyl hydrogen phosphorothioate phophodiesterase (EC 3.1.4.-): O,S-Dimethyl hydrogen phosphorothioate (COP([O-])(=O)SC) + H2O => Methanol (CO) + S-Methyl dihydrogen phosphorothioate (CSP([O-])([O-])=O); rule bt0361: aliphatic Thiophosphoester to Alcohol + aliphatic Thiophospate; reference: Wang L, Wen Y, Guo X, Wang G, Li S, Jiang J. Biodegradation (2010) 21(4): 513-23.
3. O,S-dimethyl hydrogen phosphorothioate esterase (EC 3.1.8.-): O,S-Dimethyl hydrogen phosphorothioate (COP([O-])(=O)SC) + H2O => Methanethiol (CS) + Methylphosphate (COP([O-])([O-])=O); rule bt0432: Cyanophosphate derivative to Phosphate derivative + cyanide; reference: Wang L, Wen Y, Guo X, Wang G, Li S, Jiang J. Biodegradation (2010) 21(4): 513-23.
4. S-methyl dihydrogen phosphorothioate esterase (EC 3.1.8.-): S-Methyl dihydrogen phosphorothioate (CSP([O-])([O-])=O) + H2O => Phosphate ([O-]P([O-])([O-])=O) + Methanethiol (CS); rule bt0432: Cyanophosphate derivative to Phosphate derivative + cyanide; reference: Wang L, Wen Y, Guo X, Wang G, Li S, Jiang J. Biodegradation (2010) 21(4): 513-23.
5. methylphosphate phosphomonoesterase (EC 3.1.3.-): Methylphosphate (COP([O-])([O-])=O) + H2O => Methanol (CO) + Phosphate ([O-]P([O-])([O-])=O); rule bt0361: aliphatic Phosphodiester to Alcohol + aliphatic Phosphoester; reference: Wang L, Wen Y, Guo X, Wang G, Li S, Jiang J. Biodegradation (2010) 21(4): 513-23.

Text map:
                                               Methamidophos
                                              Hyphomicrobium sp.
                                                   MAP-1
                                                     |
                                                     |
                                                     | methamidophos
                                                     | phosphoamide hydrolase
                                                     |
                                                     v
                                            O,S-Dimethyl hydrogen
                                              phosphorothioate
                                                     |
                                                     |
                                                     |
                                     +---------------+----------------+
                                     |                                |
                                     | O,S-dimethyl hydrogen          | O,S-dimethyl hydrogen
                                     | phosphorothioate               | phosphorothioate
                                     | phosphodiesterase              | esterase
                                     |                                |
                                     v                                v
                           S-Methyl dihydrogen                 Methylphosphate
                             phosphorothioate                         |
                                     |                                |
                                     |                                |
                                     | S-methyl dihydrogen            | methylphosphate
                                     | phosphorothioate               | phosphomonoesterase
                                     | esterase                       |
                                     |                                |
                                     +---------------+----------------+
                                                     |
                                                     |
                                                     |
                                                     v
                                                 Phosphate